Organism: Pithomyces chartarum 91/35/29
Core enzymes: NRPS

Genes, in cluster order
- spd1 (QVK45104.1): methyltransferase Spd1
- spd2 (QVK45105.1): dipeptidase Spd2
- spd3 (QVK45106.1): cytochrome P450 monooxygenase Spd3
- spd4 (QVK45107.1): FAD-dependent halogenase Spd4
- spd5 (QVK45108.1): glutathione S-transferase Spd5
- spd6 (QVK45109.1): ABC transporter Spd6
- spd7 (QVK45110.1): methyltransferase Spd7
- spd8 (QVK45111.1): cytochrome P450 monooxygenase Spd8
- spd9 (QVK45112.1): gamma-glutamyl cyclotransferase Spd9
- spd10 (QVK45113.1): cytochrome P450 monooxygenase Spd10
- spd11 (QVK45114.1): methyltransferase Spd11
- spd12 (QVK45115.1): 2OG-Fe(II)-dependent dioxygenase Spd12
- spd13 (QVK45116.1): thioredoxin reductase Spd13
- spd14 (QVK45117.1): major facilitator superfamily transporter Spd14
- spd15 (QVK45118.1): hypothetical protein Spd15
- spd16 (QVK45119.1): aminotransferase Spd16
- spd17 (QVK45120.1): nonribosomal peptide synthetase Spd17
- spd18 (QVK45121.1): major facilitator superfamily transporter Spd18
- spd19 (QVK45122.1): hypothetical protein Spd19
- spd20 (QVK45123.1): transcription factor Spd20
- spd21 (QVK45124.1): methyltransferase Spd21

References: doi:10.1101/2021.04.29.441555

The cluster makes sporidesmin (FunBGCs FBGC00161).